EC 1.13.11.10: 7,8-dihydroxykynurenate 8,8a-dioxygenase (BRENDA)
Reaction: 7,8-Dihydroxykynurenate + O2 = 5-(3-Carboxy-3-oxopropenyl)-4,6-dihydroxypyridine-2-carboxylate
Class: Oxidoreductases > Acting on single donors with incorporation of molecular oxygen (oxygenases) > With incorporation of two atoms of oxygen
Synonyms: 7,8-dihydroxykynurenate 8,8alpha-dioxygenase, 7,8-dihydroxykynurenate oxygenase, EC 1.13.1.10
KEGG pathways: Tryptophan metabolism
MetaCyc pathways: L-tryptophan degradation XI (mammalian, via kynurenine)

Protein in Pseudomonas fluorescens: studied in [Kuno 1961]
Natural substrates and products in Pseudomonas fluorescens: 7,8-dihydroxykynurenate + O2 -> 5-(3-carboxy-3-oxopropenyl)-4,6-dihydroxypyridine-2-carboxylate [Kuno 1961]

References:
[Kuno 1961] Kuno, S.; Tashiro, M.; Taniuchi, H.; Horibata, K.; Hayaishi, O.; Seno, S.; Tokuyama, T.; Sakan, T. Enzymatic degradation of kynurenic acid (1961), Fed. Proc., 20, 3-3.